Equation: 5,6-dihydrouridine 5'-phosphate + diphosphate = 5,6-dihydrouracil + 5-phospho-alpha-D-ribose 1-diphosphate
Left side:
- 5,6-dihydrouridine 5'-phosphate [5,6-dihydrouridine 5'-monophosphate(2−)]: CHEBI:142106; formula C9H13N2O9P, charge -2; SMILES O=C1CCN([C@@H]2O[C@H](COP(=O)([O-])[O-])[C@@H](O)[C@H]2O)C(=O)N1
- diphosphate [diphosphate(3−)]: CHEBI:33019; formula HO7P2, charge -3; SMILES O=P([O-])([O-])OP(=O)([O-])O
Right side:
- 5,6-dihydrouracil: CHEBI:15901; formula C4H6N2O2, charge 0; SMILES O=C1CCNC(=O)N1
- 5-phospho-alpha-D-ribose 1-diphosphate [5-O-phosphonato-α-D-ribofuranosyl diphosphate(5−)]: CHEBI:58017; formula C5H8O14P3, charge -5; SMILES O=P([O-])([O-])OC[C@H]1O[C@H](OP(=O)([O-])OP(=O)([O-])[O-])[C@H](O)[C@@H]1O
Reaction SMILES (left to right): O=C1CCN([C@@H]2O[C@H](COP(=O)([O-])[O-])[C@@H](O)[C@H]2O)C(=O)N1.O=P([O-])([O-])OP(=O)([O-])O>>O=C1CCNC(=O)N1.O=P([O-])([O-])OC[C@H]1O[C@H](OP(=O)([O-])OP(=O)([O-])[O-])[C@H](O)[C@@H]1O
Status: approved, chemically balanced.

Literature: PMID:14235538

Enzyme classification: EC 2.4.2.20, dioxotetrahydropyrimidine phosphoribosyltransferase
Gene Ontology function: GO:0047281 dioxotetrahydropyrimidine phosphoribosyltransferase activity
Cross-references: MetaCyc 2.4.2.20-RXN; KEGG R04346
Rhea entry RHEA:10232.
